pyrimidine deoxynucleoside triphosphate pyrophosphohydrolase (Nucleoside triphosphatase nudI, nudI, UniProt P52006)

Organism: Escherichia coli K-12
EC: 3.6.1.-

Function:
Involved in hydrolase activity, acting on acid anhydrides, in phosphorus-containing anhydrides. Catalyzes the hydrolysis of nucleoside triphosphates, with a preference for pyrimidine deoxynucleoside triphosphates (dUTP, dTTP and dCTP).

Reactions catalysed:
Deoxyuridine triphosphate + Water => Phosphate + Hydrogen Ion + dUMP